Loira2012_MetabolicNetwork_Y.lipolytica (BioModels MODEL1111190000): Reactions with no subsystem (part 2 of 7)
Organism: Yarrowia lipolytica
1296 reactions and 631 genes.

156. protein production
   Ala-tRNA(Ala) => protein  (cytoplasm)

157. arginyl-tRNA synthetase
   ATP + L-arginine + tRNA(Arg), cytoplasmic => AMP + Arg-tRNA(Arg) + pyrophosphate  (cytoplasm)
   Genes: YALI0E17985g

158. protein production
   Arg-tRNA(Arg) => protein  (cytoplasm)

159. Asparaginyl-tRNA synthetase
   ATP + L-asparagine + tRNA(Asn), cytoplasmic => AMP + Asn-tRNA(Asn) + pyrophosphate  (cytoplasm)
   Genes: YALI0E05005g

160. protein production
   Asn-tRNA(Asn) => protein  (cytoplasm)

161. Aspartyl-tRNA synthetase
   ATP + L-aspartate + tRNA(Asp), cytoplasmic => AMP + Asp-tRNA(Asp) + pyrophosphate  (cytoplasm)
   Genes: YALI0D22264g

162. protein production
   Asp-tRNA(Asp) => protein  (cytoplasm)

163. cysteinyl-tRNA synthetase
   ATP + L-cysteine + tRNA(Cys), cytoplasmic => AMP + Cys-tRNA(Cys) + pyrophosphate  (cytoplasm)
   Genes: YALI0D15268g

164. protein production
   Cys-tRNA(Cys) => protein  (cytoplasm)

165. glutaminyl-tRNA synthetase
   ATP + L-glutamine + tRNA(Gln), cytoplasmic => AMP + pyrophosphate + Gln-tRNA(Gln)  (cytoplasm)
   Genes: YALI0C03674g

166. protein production
   Gln-tRNA(Gln) => protein  (cytoplasm)

167. glutamyl-tRNA synthetase
   ATP + L-glutamate + tRNA(Glu), cytoplasmic => AMP + pyrophosphate + Glu-tRNA(Glu)  (cytoplasm)
   Genes: YALI0E28468g

168. protein production
   Glu-tRNA(Glu) => protein  (cytoplasm)

169. glycyl-tRNA synthetase
   ATP + L-glycine + tRNA(Gly), cytoplasmic => AMP + pyrophosphate + Gly-tRNA(Gly)  (cytoplasm)
   Genes: YALI0E14597g

170. protein production
   Gly-tRNA(Gly) => protein  (cytoplasm)

171. Histidyl-tRNA synthetase
   ATP + L-histidine + tRNA(His), cytoplasmic => AMP + pyrophosphate + His-tRNA(His)  (cytoplasm)
   Genes: YALI0E13123g

172. protein production
   His-tRNA(His) => protein  (cytoplasm)

173. isoleucyl-tRNA synthetase
   ATP + L-isoleucine + tRNA(Ile), cytoplasmic => AMP + pyrophosphate + Ile-tRNA(Ile)  (cytoplasm)
   Genes: YALI0A00264g

174. protein production
   Ile-tRNA(Ile) => protein  (cytoplasm)

175. leucyl-tRNA synthetase
   ATP + L-leucine + tRNA(Leu), cytoplasmic => AMP + pyrophosphate + Leu-tRNA(Leu)  (cytoplasm)
   Genes: YALI0E24607g

176. protein production
   Leu-tRNA(Leu) => protein  (cytoplasm)

177. lysyl-tRNA synthetase
   ATP + L-lysine + tRNA(Lys), cytoplasmic => AMP + pyrophosphate + Lys-tRNA(Lys)  (cytoplasm)
   Genes: YALI0F16291g

178. protein production
   Lys-tRNA(Lys) => protein  (cytoplasm)

179. methionyl-tRNA synthetase
   ATP + L-methionine + tRNA(Met), cytoplasmic => AMP + pyrophosphate + Met-tRNA(Met)  (cytoplasm)
   Genes: YALI0F29843g

180. protein production
   Met-tRNA(Met) => protein  (cytoplasm)

181. phenylalanyl-tRNA synthetase
   ATP + L-phenylalanine + tRNA(Phe), cytoplasmic => AMP + pyrophosphate + Phe-tRNA(Phe)  (cytoplasm)
   Genes: YALI0D16643g and YALI0E22979g

182. protein production
   Phe-tRNA(Phe) => protein  (cytoplasm)

183. prolyl-tRNA synthetase
   ATP + L-proline + tRNA(Pro), cytoplasmic => AMP + pyrophosphate + H+ + Pro-tRNA(Pro)  (cytoplasm)
   Genes: YALI0E05027g

184. protein production
   Pro-tRNA(Pro) => protein  (cytoplasm)

185. seryl-tRNA synthetase
   ATP + L-serine + tRNA(Ser), cytoplasmic => AMP + pyrophosphate + Ser-tRNA(Ser)  (cytoplasm)
   Genes: YALI0F02629g or YALI0B05918g

186. protein production
   Ser-tRNA(Ser) => protein  (cytoplasm)

187. threonyl-tRNA synthetase
   ATP + L-threonine + tRNA(Thr), cytoplasmic => AMP + pyrophosphate + Thr-tRNA(Thr)  (cytoplasm)
   Genes: YALI0F11231g

188. protein production
   Thr-tRNA(Thr) => protein  (cytoplasm)

189. tryptophanyl-tRNA synthetase
   ATP + L-tryptophan + tRNA(Trp), cytoplasmic => AMP + pyrophosphate + Trp-tRNA(Trp)  (cytoplasm)
   Genes: YALI0B08943g

190. protein production
   Trp-tRNA(Trp) => protein  (cytoplasm)

191. tyrosyl-tRNA synthetase
   ATP + L-tyrosine + tRNA(Tyr), cytoplasmic => AMP + pyrophosphate + Tyr-tRNA(Tyr)  (cytoplasm)
   Genes: YALI0C15224g

192. protein production
   Tyr-tRNA(Tyr) => protein  (cytoplasm)

193. valyl-tRNA synthetase
   ATP + L-valine + tRNA(Val), cytoplasmic => AMP + pyrophosphate + Val-tRNA(Val)  (cytoplasm)
   Genes: YALI0F20218g

194. protein production
   Val-tRNA(Val) => protein  (cytoplasm)

195. formate dehydrogenase
   formate + NAD => CO2 + NADH  (cytoplasm)
   Genes: YALI0A12353g or YALI0E14256g or YALI0C08074g or YALI0F28765g or YALI0B22506g or YALI0E15840g or YALI0F15983g or YALI0B21670g or YALI0F13937g or YALI0B19976g or YALI0C14344g

196. S-formylglutathione hydralase
   S-formylglutathione + H2O <=> formate + glutathione + H+  (cytoplasm)
   Genes: YALI0C20405g

197. glycinamide ribonucleotide transformylase
   formate + ATP + 5-phospho-ribosyl-glycineamide <=> ADP + phosphate + 5'-phosphoribosyl-N-formylglycineamide  (cytoplasm)
   Genes: YALI0B23188g

198. 5'-phosphoribosylformyl glycinamidine synthetase
   ATP + L-glutamine + 5'-phosphoribosyl-N-formylglycineamide + H2O => 5'-phosphoribosyl-N-formylglycineamidine + ADP + H+ + L-glutamate + phosphate  (cytoplasm)
   Genes: YALI0F30019g

199. phopshoribosylaminoimidazole synthetase
   5'-phosphoribosyl-N-formylglycineamidine + ATP => 5'-phosphoribosyl-5-aminoimidazole + ADP + 2 H+ + phosphate  (cytoplasm)
   Genes: YALI0F21010g

200. 4-amino-5-hydroxymethyl-2-methylpyrimidine synthetase
   5'-phosphoribosyl-5-aminoimidazole + 2 H+ => 4-amino-5-hydroxymethyl-2-methylpyrimidine + glycolaldehyde + phosphate  (cytoplasm)

201. hydroxymethylpyrimidine kinase (ATP)
   4-amino-5-hydroxymethyl-2-methylpyrimidine + ATP => 4-amino-2-methyl-5-phosphomethylpyrimidine + ADP + H+  (cytoplasm)
   Genes: YALI0E04224g

202. phosphomethylpyrimidine kinase
   4-amino-2-methyl-5-phosphomethylpyrimidine + ATP => 4-amino-2-methyl-5-diphosphomethylpyrimidine + ADP  (cytoplasm)
   Genes: YALI0E04224g

203. thiamine-phosphate diphosphorylase
   4-amino-2-methyl-5-diphosphomethylpyrimidine + 4-methyl-5-(2-phosphonooxyethyl)thiazole + H+ => pyrophosphate + thiamine(1+) monophosphate  (cytoplasm)
   Genes: YALI0C15554g

204. thiamin phosphatase
   thiamine(1+) monophosphate + H2O => phosphate + thiamine(1+)  (cytoplasm)

205. thiaminase
   thiamine(1+) + H2O => 4-amino-5-hydroxymethyl-2-methylpyrimidine + 5-(2-hydroxyethyl)-4-methylthiazole + H+  (cytoplasm)

206. hydroxyethylthiazole kinase
   5-(2-hydroxyethyl)-4-methylthiazole + ATP => 4-methyl-5-(2-phosphonooxyethyl)thiazole + ADP + H+  (cytoplasm)
   Genes: YALI0C15554g

207. thiamine diphosphokinase
   ATP + thiamine(1+) => AMP + H+ + thiamine(1+) diphosphate(1-)  (cytoplasm)
   Genes: YALI0E21351g

208. thiamine-diphosphate kinase
   ATP + thiamine(1+) diphosphate(1-) => ADP + thiamine(1+) triphosphate  (cytoplasm)
   Genes: YALI0E21351g

209. thiamine-phosphate kinase
   ATP + thiamine(1+) monophosphate <=> ADP + thiamine(1+) diphosphate(1-)  (cytoplasm)

210. phosphoribosylaminoimidazole-carboxylase
   5'-phosphoribosyl-5-aminoimidazole + CO2 <=> phosphoribosyl-carboxy-aminoimidazole + H+  (cytoplasm)
   Genes: YALI0B23188g

211. phosphoribosyl amino imidazolesuccinocarbozamide synthetase
   phosphoribosyl-carboxy-aminoimidazole + ATP + L-aspartate <=> 5'-phosphoribosyl-4-(N-succinocarboxamide)-5-aminoimidazole + ADP + H+ + phosphate  (cytoplasm)
   Genes: YALI0E33033g

212. 2-aminoadipate transaminase
   2-oxoadipic acid + L-glutamate <=> 2-oxoglutarate + L-2-aminoadipate(2-)  (cytoplasm)

213. 4-aminobutyrate transaminase
   2-oxoglutarate + gamma-aminobutyrate => L-glutamate + succinic semialdehyde  (cytoplasm)
   Genes: YALI0E18238g

214. 2-keto-4-methylthiobutyrate transamination
   4-methylthio-2-oxobutanoate + L-glutamate => 2-oxoglutarate + L-methionine  (cytoplasm)

215. aspartate transaminase
   2-oxoglutarate + L-aspartate <=> L-glutamate + oxaloacetate(2-)  (cytoplasm)
   Genes: YALI0F29337g

216. dihydrofolate synthase
   7,8-dihydropteroate + ATP + L-glutamate => ADP + dihydrofolic acid + H+ + phosphate  (cytoplasm)
   Genes: YALI0A10032g

217. dihydrofolate reductase
   dihydrofolic acid + H+ + NADPH => THF + NADP(+)  (cytoplasm)
   Genes: YALI0C12771g

218. 5,6,7,8-tetrahydrofolate:NAD+ oxidoreductase
   THF + 2 NAD <=> folic acid + 2 NADH + 2 H+  (cytoplasm)
   Genes: YALI0C12771g

219. dihydrofolate:NADP+ oxidoreductase
   dihydrofolic acid + NADP(+) <=> folic acid + NADPH + H+  (cytoplasm)
   Genes: YALI0C12771g

220. tetrahydrofolate:L-glutamate gamma-ligase (ADP-forming)
   THF + ATP + L-glutamate <=> 5,6,7,8-tetrahydrofolyl-L-glutamic acid + ADP + H+ + phosphate  (cytoplasm)
   Genes: YALI0A10032g or YALI0E24497g

221. glycerol dehydrogenase (NADP-dependent)
   glycerol + NADP(+) => glycerone + H+ + NADPH  (cytoplasm)
   Genes: YALI0E18348g or YALI0C00319g or YALI0F18590g or YALI0F06974g or YALI0B21780g or YALI0D04092g or YALI0A15906g or YALI0C09119g or YALI0D07634g or YALI0A19910g or YALI0B07117g

222. dihydroxyacetone kinase
   ATP + glycerone => ADP + dihydroxyacetone phosphate + H+  (cytoplasm)
   Genes: YALI0F09273g or YALI0F01606g or YALI0E20691g

223. D-fructose 1-phosphate D-glyceraldehyde-3-phosphate-lyase
   D-fructose 1-phosphate <=> D-glyceraldehyde + dihydroxyacetone phosphate  (cytoplasm)
   Genes: YALI0E26004g

224. alcohol dehydrogenase (glycerol, NADP)
   D-glyceraldehyde + H+ + NADPH => glycerol + NADP(+)  (cytoplasm)
   Genes: YALI0E18348g or YALI0C00319g or YALI0F18590g or YALI0F06974g or YALI0B21780g or YALI0D04092g or YALI0A15906g or YALI0C13508g or YALI0C09119g or YALI0D07634g or YALI0B07117g or YALI0B15268g or YALI0A19910g

225. glycerol kinase
   ATP + glycerol => ADP + H+ + glycerol 3-phosphate  (cytoplasm)
   Genes: YALI0F00484g

226. hydroxymethylglutaryl CoA reductase
   (R)-mevalonate + CoA + 2 NADP(+) <=> 3-hydroxy-3-methylglutaryl-CoA + 2 H+ + 2 NADPH  (cytoplasm)
   Genes: YALI0E04807g

227. isocitrate dehydrogenase (NADP)
   isocitrate(3-) + NADP(+) => 2-oxoglutarate + CO2 + NADPH  (cytoplasm)
   Genes: YALI0F04095g

228. glutamate dehydrogenase (NADP)
   2-oxoglutarate + ammonium + H+ + NADPH => L-glutamate + NADP(+) + H2O  (cytoplasm)
   Genes: YALI0F17820g

229. gamma-glutamylcysteine synthetase
   ATP + L-cysteine + L-glutamate => ADP + H+ + L-gamma-glutamyl-L-cysteine + phosphate  (cytoplasm)
   Genes: YALI0E30129g

230. glutathione synthetase
   ATP + L-glycine + L-gamma-glutamyl-L-cysteine => ADP + glutathione + H+ + phosphate  (cytoplasm)
   Genes: YALI0C17831g

231. formaldehyde dehydrogenase
   formaldehyde + glutathione + NAD <=> H+ + NADH + S-formylglutathione  (cytoplasm)
   Genes: YALI0F09603g

232. g-glutamyltransferase
   glutathione + L-alanine => L-cysteinylglycine + L-gamma-glutamyl-L-alanine  (cytoplasm)
   Genes: YALI0C11363g

233. glutathione peridoxase
   2 glutathione + hydrogen peroxide <=> glutathione disulfide + 2 H2O  (cytoplasm)
   Genes: YALI0C05467g or YALI0E02310g

234. glutathione oxidoreductase
   glutathione disulfide + H+ + NADPH => 2 glutathione + NADP(+)  (cytoplasm)
   Genes: (YALI0B13398g or YALI0C05467g) and YALI0E18029g

235. lactoylglutathione lyase
   glutathione + methylglyoxal => (R)-S-lactoylglutathione  (cytoplasm)
   Genes: YALI0E24057g

236. hydroxyacylglutathione hydrolase
   (R)-S-lactoylglutathione + H2O => (R)-lactate + glutathione + H+  (cytoplasm)
   Genes: YALI0D06974g

237. L-allo-threonine dehydrogenase
   L-allothreonine + NADP(+) <=> H+ + L-2-amino-3-oxobutanoate + NADPH  (cytoplasm)
   Genes: YALI0C07414g

238. glycine C-acetyltransferase
   CoA + L-2-amino-3-oxobutanoate => acetyl-CoA + L-glycine  (cytoplasm)

239. carnitine O-acetyltransferase
   (R)-carnitine + acetyl-CoA <=> CoA + O-acetylcarnitine  (cytoplasm)
   Genes: YALI0F21197g

240. diamine transaminase
   acetyl-CoA + spermine => CoA + H+ + N(1)-acetylspermine  (cytoplasm)

241. poylamine oxidase
   N(1)-acetylspermine + oxygen + H2O => 3-aminopropanal + hydrogen peroxide + N(1)-acetylspermidine  (cytoplasm)
   Genes: YALI0B23430g

242. aldehyde dehydrogenase (3-aminopropanal, NAD)
   3-aminopropanal + NAD + H2O => beta-alanine + 2 H+ + NADH  (cytoplasm)
   Genes: YALI0B01298g

243. polyamine oxidase
   N(1)-acetylspermidine + oxygen + H2O => 3-aminopropanal + hydrogen peroxide + N-acetylputrescine  (cytoplasm)
   Genes: YALI0B23430g

244. N-acetylputrescine: oxygen oxireductase (deaminating)
   N-acetylputrescine + oxygen + H2O => 4-acetamidobutanal + ammonium + hydrogen peroxide  (cytoplasm)

245. N4-acetylaminobutanal:NAD+ oxidoreductase
   4-acetamidobutanal + NAD + H2O => 4-acetamidobutanoate + 2 H+ + NADH  (cytoplasm)

246. 4-acetamidobutyrate deacetylase
   4-acetamidobutanoate + H2O => acetate + gamma-aminobutyrate  (cytoplasm)

247. acetyl-CoA synthetase
   acetate + ATP + CoA => acetyl-CoA + AMP + pyrophosphate  (cytoplasm)
   Genes: YALI0F05962g

248. fatty acid synthase (n-C8:0), lumped reaction
   acetyl-CoA + 8 H+ + 3 malonyl-CoA + 6 NADPH => 3 CO2 + 4 CoA + 6 NADP(+) + octanoate + 2 H2O  (cytoplasm)
   Genes: YALI0E23185g and YALI0B15059g and YALI0C11407g and YALI0B19382g

249. L-serine dehydrogenase
   L-serine + NADP(+) <=> H+ + L-alpha-formylglycine + NADPH  (cytoplasm)
   Genes: YALI0C07414g

250. methylenetetrahydrofolate dehydrogenase (NADP)
   5,10-methylenetetrahydrofolate(2-) + NADP(+) <=> 5,10-methenyl-THF + NADPH  (cytoplasm)
   Genes: YALI0F30745g or YALI0E01056g

251. NADP phosphatase
   NADP(+) + H2O => NAD + phosphate  (cytoplasm)

252. prephenate dehydrogenase (NADP)
   NADP(+) + prephenate(2-) => 3-(4-hydroxyphenyl)pyruvate + CO2 + NADPH  (cytoplasm)
   Genes: YALI0F17644g

253. tyrosine transaminase
   3-(4-hydroxyphenyl)pyruvate + L-glutamate => 2-oxoglutarate + L-tyrosine  (cytoplasm)
   Genes: YALI0C05258g or YALI0E20977g

254. glutamate synthase (NADH2)
   2-oxoglutarate + H+ + L-glutamine + NADH => 2 L-glutamate + NAD  (cytoplasm)
   Genes: YALI0B19998g

255. glutamate 5-kinase
   ATP + L-glutamate => ADP + L-gamma-glutamyl phosphate  (cytoplasm)
   Genes: YALI0A19206g

256. glutamate-5-semialdehyde dehydrogenase
   H+ + L-gamma-glutamyl phosphate + NADPH => L-glutamic 5-semialdehyde + NADP(+) + phosphate  (cytoplasm)
   Genes: YALI0E30481g

257. L-glutamate 5-semialdehyde dehydratase
   L-glutamic 5-semialdehyde <=> 1-pyrroline-5-carboxylate + H+ + H2O  (cytoplasm)

258. pyrroline-5-carboxylate reductase
   1-pyrroline-5-carboxylate + 2 H+ + NADPH => L-proline + NADP(+)  (cytoplasm)
   Genes: YALI0B14399g

259. saccharopine dehydrogenase (NADP, L-glutamate forming)
   H+ + L-allysine + L-glutamate + NADPH <=> L-saccharopine + NADP(+) + H2O  (cytoplasm)
   Genes: YALI0D22891g

260. saccharopine dehydrogenase (NAD, L-lysine forming)
   L-saccharopine + NAD + H2O <=> 2-oxoglutarate + H+ + L-lysine + NADH  (cytoplasm)
   Genes: YALI0B15444g

261. isoleucine transaminase
   2-oxoglutarate + L-isoleucine <=> (S)-3-methyl-2-oxopentanoate + L-glutamate  (cytoplasm)
   Genes: YALI0D01265g

262. 3-methyl-2-oxopentanoate decarboxylase
   (S)-3-methyl-2-oxopentanoate + H+ => 2-methylbutanal + CO2  (cytoplasm)
   Genes: YALI0D10131g or YALI0C00253g or YALI0D06930g

263. aldehyde dehydrogenase (2-methylbutanol, NAD)
   2-methylbutanal + H+ + NADH => 2-methylbutanol + NAD  (cytoplasm)
   Genes: YALI0F09603g or YALI0E15818g or YALI0D25630g or YALI0A16379g or YALI0E07766g or YALI0E17787g or YALI0A15147g

264. aldehyde dehydrogenase (2-methylbutanol, NADP)
   2-methylbutanal + H+ + NADPH => 2-methylbutanol + NADP(+)  (cytoplasm)
   Genes: YALI0A16379g or YALI0E12463g or YALI0C00319g or YALI0F18590g or YALI0D25630g or YALI0E07766g or YALI0E17787g or YALI0C06171g or YALI0D01738g or YALI0A15147g or YALI0F25003g or YALI0F08129g or YALI0B08404g or YALI0E19921g or YALI0F29623g or YALI0E18348g or YALI0F06974g or YALI0B21780g or YALI0D04092g or YALI0A15906g or YALI0C13508g or YALI0C09119g or YALI0D07634g or YALI0B07117g or YALI0B15268g or YALI0A19910g

265. sirohydrochlorin dehydrogenase
   NADP(+) + precorrin-2 => H+ + NADPH + sirohydrochlorin  (cytoplasm)
   Genes: YALI0E11385g

266. sirohydrochlorin ferrochetalase
   iron(2+) + sirohydrochlorin => 3 H+ + siroheme  (cytoplasm)
   Genes: YALI0E11385g

267. succinate-semialdehyde dehydrogenase (NADP)
   NADP(+) + succinic semialdehyde + H2O => 2 H+ + NADPH + succinate  (cytoplasm)
   Genes: YALI0F26191g

268. sulfite reductase (NADPH2)
   hydrogen sulfide + 3 NADP(+) + 3 H2O <=> 5 H+ + 3 NADPH + sulphite  (cytoplasm)
   Genes: YALI0E16368g or YALI0D11176g

269. glutamate decarboxylase
   H+ + L-glutamate => CO2 + gamma-aminobutyrate  (cytoplasm)
   Genes: YALI0F08415g

270. glutamate dehydrogenase (NAD)
   L-glutamate + NAD + H2O => 2-oxoglutarate + ammonium + H+ + NADH  (cytoplasm)
   Genes: YALI0E09603g

271. L-erythro-4-hydroxyglutamate:2-oxoglutarate aminotransferase
   2-oxoglutarate + erythro-4-hydroxy-L-glutamic acid => 4-hydroxy-2-oxoglutarate(2-) + L-glutamate  (cytoplasm)
   Genes: YALI0F29337g

272. glutamine synthetase
   ammonium + ATP + L-glutamate => ADP + H+ + L-glutamine + phosphate  (cytoplasm)
   Genes: YALI0F00506g

273. 4-amino-4-deoxychorismate synthase
   chorismate(2-) + L-glutamine => 4-amino-4-deoxychorismate(2-) + L-glutamate  (cytoplasm)
   Genes: YALI0A05379g

274. 4-aminobenzoate synthase
   4-amino-4-deoxychorismate(2-) => 4-aminobenzoate + H+ + pyruvate  (cytoplasm)
   Genes: YALI0D16269g

275. pyruvate carboxylase
   ATP + bicarbonate + pyruvate => ADP + H+ + oxaloacetate(2-) + phosphate  (cytoplasm)
   Genes: YALI0C24101g

276. malate dehydrogenase
   (S)-malate + NAD <=> H+ + NADH + oxaloacetate(2-)  (cytoplasm)
   Genes: YALI0E14190g

277. phosphoenolpyruvate carboxykinase
   ATP + oxaloacetate(2-) => ADP + CO2 + phosphoenolpyruvate  (cytoplasm)
   Genes: YALI0C16995g

278. 3-deoxy-D-arabino-heptulosonate 7-phosphate synthetase
   D-erythrose 4-phosphate(2-) + phosphoenolpyruvate + H2O => 7-phospho-2-dehydro-3-deoxy-D-arabino-heptonic acid + phosphate  (cytoplasm)
   Genes: YALI0C06952g or YALI0B20020g

279. 3-dehydroquinate synthase
   7-phospho-2-dehydro-3-deoxy-D-arabino-heptonic acid => 3-dehydroquinate + phosphate  (cytoplasm)
   Genes: YALI0F12639g

280. 3-dehydroquinate dehydratase
   3-dehydroquinate => 3-dehydroshikimate + H2O  (cytoplasm)
   Genes: YALI0F12639g

281. shikimate dehydrogenase
   3-dehydroshikimate + H+ + NADPH => NADP(+) + shikimate  (cytoplasm)
   Genes: YALI0F12639g

282. shikimate kinase
   ATP + shikimate => 3-phosphoshikimic acid + ADP + H+  (cytoplasm)
   Genes: YALI0F12639g

283. 3-phosphoshikimate 1-carboxyvinyltransferase
   3-phosphoshikimic acid + phosphoenolpyruvate => 5-O-(1-carboxyvinyl)-3-phosphoshikimic acid + phosphate  (cytoplasm)
   Genes: YALI0F12639g

284. chorismate synthase
   5-O-(1-carboxyvinyl)-3-phosphoshikimic acid => chorismate(2-) + phosphate  (cytoplasm)
   Genes: YALI0D17930g

285. anthranilate synthase
   chorismate(2-) + L-glutamine => anthranilate + H+ + L-glutamate + pyruvate  (cytoplasm)
   Genes: YALI0E14751g and YALI0D11110g

286. anthranilate phosphoribosyltransferase
   PRPP + anthranilate => pyrophosphate + N-(5-phospho-beta-D-ribosyl)anthranilate  (cytoplasm)
   Genes: YALI0D27170g

287. phosphoribosylanthranilate isomerase
   N-(5-phospho-beta-D-ribosyl)anthranilate => 1-(2-carboxyphenylamino)-1-deoxy-D-ribulose 5-phosphate  (cytoplasm)
   Genes: YALI0B07667g

288. indole-3-glycerol-phosphate synthase
   1-(2-carboxyphenylamino)-1-deoxy-D-ribulose 5-phosphate + H+ => 1-C-(indol-3-yl)glycerol 3-phosphate + CO2 + H2O  (cytoplasm)
   Genes: YALI0D11110g

289. tryptophan synthase (indoleglycerol phosphate)
   1-C-(indol-3-yl)glycerol 3-phosphate + L-serine => glyceraldehyde 3-phosphate + L-tryptophan + H2O  (cytoplasm)
   Genes: YALI0F24893g

290. fructose-bisphosphate aldolase
   D-fructose 1,6-bisphosphate <=> glyceraldehyde 3-phosphate + dihydroxyacetone phosphate  (cytoplasm)
   Genes: YALI0E26004g

291. glyceraldehyde-3-phosphate dehydrogenase
   glyceraldehyde 3-phosphate + NAD + phosphate <=> 1,3-bisphospho-D-glycerate + H+ + NADH  (cytoplasm)
   Genes: YALI0C06369g

292. diphosphoglyceromutase
   1,3-bisphospho-D-glycerate <=> 2,3-bisphospho-D-glyceric acid + H+  (cytoplasm)
   Genes: YALI0B02728g

293. phosphoglycerate kinase
   3-phosphoglycerate + ATP <=> 1,3-bisphospho-D-glycerate + ADP  (cytoplasm)
   Genes: YALI0D12400g

294. transaldolase
   glyceraldehyde 3-phosphate + sedoheptulose 7-phosphate <=> D-erythrose 4-phosphate(2-) + D-fructose 6-phosphate  (cytoplasm)
   Genes: YALI0F15587g

295. sedoheptulose 1,7-bisphosphate D-glyceraldehyde-3-phosphate-lyase
   sedoheptulose 1,7-bisphosphate <=> D-erythrose 4-phosphate(2-) + dihydroxyacetone phosphate  (cytoplasm)
   Genes: YALI0E26004g

296. transketolase
   D-erythrose 4-phosphate(2-) + D-xylulose 5-phosphate <=> D-fructose 6-phosphate + glyceraldehyde 3-phosphate  (cytoplasm)
   Genes: YALI0E06479g

297. 6-phosphofructo-2-kinase
   ATP + D-fructose 6-phosphate => ADP + beta-D-fructose 2,6-bisphosphate + H+  (cytoplasm)
   Genes: YALI0F27885g or YALI0D21010g

298. fructose-2,6-bisphosphate 2-phosphatase
   beta-D-fructose 2,6-bisphosphate + H2O => D-fructose 6-phosphate + phosphate  (cytoplasm)
   Genes: YALI0E17633g

299. glucose-6-phosphate isomerase
   D-glucose 6-phosphate <=> D-fructose 6-phosphate  (cytoplasm)
   Genes: YALI0F07711g

300. glutamine-fructose-6-phosphate transaminase
   D-fructose 6-phosphate + L-glutamine => alpha-D-glucosamine 6-phosphate + L-glutamate  (cytoplasm)
   Genes: YALI0B21428g

301. glucosamine-6-phosphate deaminase
   alpha-D-glucosamine 6-phosphate + H2O => ammonium + D-fructose 6-phosphate  (cytoplasm)

302. mannose-6-phosphate isomerase
   D-mannose 6-phosphate <=> D-fructose 6-phosphate  (cytoplasm)
   Genes: YALI0B18348g

303. phosphofructokinase
   ATP + D-fructose 6-phosphate => ADP + D-fructose 1,6-bisphosphate + H+  (cytoplasm)
   Genes: YALI0D16357g

304. fructose-1-phosphate kinase
   ATP + D-fructose 1-phosphate <=> ADP + D-fructose 1,6-bisphosphate + H+  (cytoplasm)

305. fructose-bisphosphatase
   D-fructose 1,6-bisphosphate + H2O => D-fructose 6-phosphate + phosphate  (cytoplasm)
   Genes: YALI0A15972g

306. N-acetylglucosamine-6-phosphate synthase
   acetyl-CoA + alpha-D-glucosamine 6-phosphate <=> CoA + H+ + N-acetyl-D-glucosamine 6-phosphate  (cytoplasm)
   Genes: YALI0D20152g

307. phosphoacetylglucosamine mutase
   N-acetyl-D-glucosamine 6-phosphate <=> N-acetyl-alpha-D-glucosamine 1-phosphate  (cytoplasm)
   Genes: YALI0E29579g

308. UDP-N-acetylglucosamine diphosphorylase
   H+ + N-acetyl-alpha-D-glucosamine 1-phosphate + UTP <=> pyrophosphate + UDP-N-acetyl-alpha-D-glucosamine  (cytoplasm)
   Genes: YALI0E03146g

309. chitin synthase
   UDP-N-acetyl-alpha-D-glucosamine => chitin + H+ + UDP  (cytoplasm)
   Genes: YALI0C24354g or YALI0B16324g or YALI0D03179g or YALI0D25938g

310. phosphoglucosamine mutase
   alpha-D-glucosamine 1-phosphate <=> alpha-D-glucosamine 6-phosphate  (cytoplasm)
   Genes: YALI0E29579g

311. histidinol-phosphate transaminase
   3-(imidazol-4-yl)-2-oxopropyl dihydrogen phosphate + L-glutamate => 2-oxoglutarate + L-histidinol phosphate  (cytoplasm)
   Genes: YALI0E01254g

312. leucine transaminase
   2-oxoglutarate + L-leucine <=> 4-methyl-2-oxopentanoate + L-glutamate  (cytoplasm)
   Genes: YALI0D01265g

313. 4-methyl-2-oxopentanoate decarboxylase
   4-methyl-2-oxopentanoate + H+ => 3-methylbutanal + CO2  (cytoplasm)
   Genes: YALI0C00253g or YALI0D06930g

314. aldehyde dehydrogenase (isoamyl alcohol, NAD)
   3-methylbutanal + H+ + NADH => isoamylol + NAD  (cytoplasm)
   Genes: YALI0F09603g or YALI0E15818g or YALI0D25630g or YALI0A16379g or YALI0E07766g or YALI0E17787g or YALI0A15147g

315. aldehyde dehydrogenase (isoamyl alcohol, NADP)
   3-methylbutanal + H+ + NADPH => isoamylol + NADP(+)  (cytoplasm)
   Genes: YALI0E07766g or YALI0D25630g or YALI0A16379g or YALI0E17787g or YALI0A15147g

316. phenylalanine transaminase
   2-oxoglutarate + L-phenylalanine <=> keto-phenylpyruvate + L-glutamate  (cytoplasm)
   Genes: YALI0C05258g or YALI0E20977g

317. phenylpyruvate decarboxylase
   H+ + keto-phenylpyruvate => CO2 + phenylacetaldehyde  (cytoplasm)
   Genes: YALI0D10131g or YALI0C00253g or YALI0D06930g

318. aldehyde dehydrogenase (2-phenylethanol, NAD)
   H+ + NADH + phenylacetaldehyde => 2-phenylethanol + NAD  (cytoplasm)
   Genes: YALI0F09603g or YALI0E15818g or YALI0D25630g or YALI0A16379g or YALI0E07766g or YALI0E17787g or YALI0A15147g

319. aldehyde dehydrogenase (2-phenylethanol, NADP)
   H+ + NADPH + phenylacetaldehyde => 2-phenylethanol + NADP(+)  (cytoplasm)
   Genes: YALI0E07766g or YALI0D25630g or YALI0A16379g or YALI0E17787g or YALI0A15147g

320. aldehyde dehydrogenase (phenylacetaldehyde, NAD)
   NAD + phenylacetaldehyde + H2O => 2 H+ + NADH + phenylacetic acid  (cytoplasm)
   Genes: YALI0B01298g

321. phosphoserine transaminase
   3-phospho-hydroxypyruvate + L-glutamate => 2-oxoglutarate + 3-phospho-serine  (cytoplasm)
   Genes: YALI0F06468g

322. ornithine transaminase
   2-oxoglutarate + ornithine => L-glutamate + L-glutamic 5-semialdehyde  (cytoplasm)
   Genes: YALI0C04433g

323. tryptophan transaminase
   2-oxoglutarate + L-tryptophan <=> indole-3-pyruvate + L-glutamate  (cytoplasm)
   Genes: YALI0C05258g or YALI0E20977g

324. indole-3-pyruvate decarboxylase
   indole-3-pyruvate + H+ <=> CO2 + indol-3-ylacetaldehyde  (cytoplasm)
   Genes: YALI0D10131g or YALI0C00253g or YALI0D06930g

325. aldehyde dehydrogenase (tryptophol, NAD)
   H+ + indol-3-ylacetaldehyde + NADH => NAD + tryptophol  (cytoplasm)
   Genes: YALI0F09603g or YALI0E15818g or YALI0D25630g or YALI0A16379g or YALI0E07766g or YALI0E17787g or YALI0A15147g

326. valine transaminase
   2-oxoglutarate + L-valine <=> 3-methyl-2-oxobutanoate + L-glutamate  (cytoplasm)
   Genes: YALI0D01265g

327. 3-methyl-2-oxobutanoate decarboxylase
   3-methyl-2-oxobutanoate + H+ => CO2 + isobutyraldehyde  (cytoplasm)
   Genes: YALI0D10131g

328. aldehyde dehydrogenase (isobutyl alcohol, NAD)
   H+ + isobutyraldehyde + NADH => isobutanol + NAD  (cytoplasm)
   Genes: YALI0F09603g or YALI0E15818g or YALI0D25630g or YALI0A16379g or YALI0E07766g or YALI0E17787g or YALI0A15147g

329. aldehyde dehydrogenase (isobutyl alcohol, NADP)
   H+ + isobutyraldehyde + NADPH => isobutanol + NADP(+)  (cytoplasm)
   Genes: YALI0E07766g or YALI0D25630g or YALI0A16379g or YALI0E17787g or YALI0A15147g

330. taurine dioxygenase
   2-oxoglutarate + oxygen + taurine => aminoacetaldehyde + CO2 + H+ + succinate + sulphite  (cytoplasm)
   Genes: YALI0F22825g

331. phosphoserine phosphatase (L-serine)
   3-phospho-serine + H2O => L-serine + phosphate  (cytoplasm)
   Genes: YALI0B20438g

332. cystathionine beta-synthase
   L-homocysteine + L-serine => L-cystathionine + H2O  (cytoplasm)
   Genes: YALI0E09108g

333. cystathionine b-lyase
   L-cystathionine + H2O => ammonium + L-homocysteine + pyruvate  (cytoplasm)
   Genes: YALI0C22088g or YALI0F05874g or YALI0D00605g

334. 5-methyltetrahydropteroyltriglutamate-homocysteine S-methyltransferase
   5-methyltetrahydropteroyltri-L-glutamic acid + L-homocysteine => L-methionine + tetrahydropteroyltri-L-glutamic acid  (cytoplasm)
   Genes: YALI0E12683g

335. methionine adenosyltransferase
   ATP + L-methionine + H2O => pyrophosphate + phosphate + S-adenosyl-L-methionine  (cytoplasm)
   Genes: YALI0B14509g

336. adenosylmethionine decarboxylase
   H+ + S-adenosyl-L-methionine => CO2 + S-adenosylmethioninamine  (cytoplasm)
   Genes: YALI0E20361g

337. spermidine synthase
   putrescine + S-adenosylmethioninamine => 5'-S-methyl-5'-thioadenosine + H+ + spermidine  (cytoplasm)
   Genes: YALI0E33143g

338. 5'-methylthioadenosine phosphorylase
   5'-S-methyl-5'-thioadenosine + phosphate => adenine + S-methyl-5-thio-alpha-D-ribose 1-phosphate  (cytoplasm)
   Genes: YALI0B13420g